MetR regulon
Edwardsiella tarda EIB202, RegPrecise 3

Biological process: Methionine biosynthesis
Effector: Homocysteine
Regulator family: LysR
Regulator locus tag: frameshift
Regulog: MetR - Enterobacteriales
Regulator type: Transcription factor
Regulation mode: repressor (activator)
Size: 5 genes in 5 operons
Method: comparative genomics reconstruction; positions are relative to the first gene's start codon

Regulated operons:
- metF. Sites: CTGACGCTTTCTCAT at -161 (score 3.8); CTGACGTTTCTTCAT at -140 (score 3.8); ATGAGTTTTTTTCAC at 0 (score 4.6). Genes: metF (ETAE_3485): 5,10-methylenetetrahydrofolate reductase (EC 1.5.1.20).
- luxS. Site: ATGCGCGTCTTTCAT at -89 (score 4.2). Genes: luxS (ETAE_2854): S-ribosylhomocysteine lyase (EC 4.4.1.21) / Autoinducer-2 production protein LuxS.
- metH. Site: ATGAAAAAGCCTCAA at -138 (score 4.4). Genes: metH (ETAE_0200): 5-methyltetrahydrofolate--homocysteine methyltransferase (EC 2.1.1.13).
- metA. Site: ATGAAAATTTCTCAA at -113 (score 4.8). Genes: metA (ETAE_3190): Homoserine O-succinyltransferase (EC 2.3.1.46).
- metE. Site: ATGAGAAACCCTCAG at -125 (score 4.5). Genes: metE (ETAE_0142): 5-methyltetrahydropteroyltriglutamate--homocysteine methyltransferase (EC 2.1.1.14).
